BML 241
Rattus norvegicus, Comparative Toxicogenomics Database, MeSH C515031

Effects on cell and tissue processes:
- [3-amino-4-(3-hexylphenylamino)-4-oxobutylphosphonic acid co-treated with BML 241] inhibits the reaction [sphingosine 1-phosphate results in increased neuronal action potential propagation], in Sensory Receptor Cells, Cells, Cultured (PMID 25880547)
